Glutamic Acid
Daphnia magna, Comparative Toxicogenomics Database, MeSH D018698

Effects on cell and tissue processes:
- [[ammonium 2,3,3,3-tetrafluoro-2-(heptafluoropropoxy)-propanoate co-treated with perfluorooctane sulfonic acid co-treated with perfluorooctanoic acid] results in decreased glutamate biosynthetic process] which results in decreased abundance of Glutamic Acid, in Embryo, Nonmammalian (PMID 35661729)
